EGFL8 (Homo sapiens): relations recorded in Recon X
Pathway Commons derived these pairs by rule from the database's reactions. Any PMIDs belong to those reactions, and may not test the pair.

EGFL8 catalyses a step that follows the step catalysed by GRHPR [PMID 216417, 2537226, 2689175, 6252205, 9038835, 16753811].
EGFL8 catalyses a step that precedes the step catalysed by BPGM [PMID 216417, 254224, 2537226, 6252205, 16753811, 28245076 and 1 more]; MIA3 [PMID 216417, 2537226, 6252205, 16753811]; PGAM1 [PMID 216417, 254224, 2537226, 6252205, 16753811, 28245076 and 1 more]; PGK1 [PMID 216417, 2537226, 6252205, 16753811]; PGK2 [PMID 216417, 2537226, 6252205, 16753811]; PHGDH [PMID 216417, 2537226, 6252205, 10713460, 16753811].
EGFL8 controls consumption of D-glycerate [PMID 216417, 2537226, 6252205, 16753811].
EGFL8 controls production of 3-phosphonato-D-glycerate(3-) [PMID 216417, 2537226, 6252205, 16753811].